Biosynthesis of aspcandine in Aspergillus candidus

Organism: Aspergillus candidus (NCBI taxon 41067)
Biosynthetic class: NRPS, Type VI (release by other (R domain is not required for release of the product.) [doi:10.1021/acs.orglett.2c01918]); PKS, Type I (ketide length 1; cyclases acdB)
Locus: KZ559173.1, positions 191-18452
Annotation: completeness unknown, quality questionable.

Compounds
aspcandine: C12H10N2O3, 230.0691 Da; class Tryptophan-derived; moieties Pyrrolobenzazepine Alkaloid, 3-hydroxy-L-kynurenine; SMILES OC1=CC=CC2=C1NC([C@]3([H])CC2=O)=CC(N3)=O; structure evidence: NMR [doi:10.1021/acs.orglett.2c01918]; Mass spectrometry [doi:10.1021/acs.orglett.2c01918]; database ids pubchem:170989424

Genes, in cluster order
acdD (BDW47DRAFT_120076, PLB34718.1; 500 aa, - strand): kynurenine 3-monooxygenase. predicted role: other
acdC (BDW47DRAFT_120077, PLB34719.1; 507 aa, + strand): MFS transporter. predicted role: transport
acdB (BDW47DRAFT_71441, PLB34720.1; 2498 aa, + strand): NRPS-PKS. predicted role: biosynthetic; domain order AMP-binding - PCP - PKS_KS(Modular-KS) - PKS_AT - PKS_KR - ACP - TD
acdA (BDW47DRAFT_134043, PLB34721.1; 405 aa, + strand): indoleamine 2,3-dioxygenase

Enzyme order: AcdA -> AcdD -> AcdB => Aspcandine (OC1=CC=CC2=C1NC([C@]3([H])CC2=O)=CC(N3)=O) [doi:10.1021/acs.orglett.2c01918]

References: PMID 35748771, doi:10.1021/acs.orglett.2c01918